ZP2: innate immunity interactions
Curated in InnateDB. Organism: Homo sapiens.

PLCG1 interacts with ZP2 (physical association). peptide array, PMID 17474147